APQ12, Apq12p (Saccharomyces cerevisiae S288c)
==============================================

Lipid-related gene in the LIPID MAPS Proteome Database (LMP007461). Gene ID 854771. UniProt P40532.

Synonyms: -
Function: Involved in the regulation of lipid homeostasis in the endoplasmic reticulum, thereby impacting nuclear pore complex biogenesis and localization, and nucleocytoplasmic mRNA transport. {ECO:0000269 PubMed:15273328, ECO:0000269 PubMed:17724120, ECO:0000269 PubMed:20016074}.
Similarity: Belongs to the APQ12 family
Similarity: Belongs to the APQ12 family. {ECO:0000305}.
Subcellular Location: Nucleus membrane; Multi-pass membrane protein. Endoplasmic reticulum membrane; Multi-pass membrane protein.
GO process: cellular lipid metabolic process (IGI); mRNA export from nucleus (IMP); nuclear envelope organization (IMP)
GO component: endoplasmic reticulum (IEA); integral component of membrane (IEA); nuclear envelope (IDA)
Domains: APQ12